perampanel
Rattus norvegicus, Comparative Toxicogenomics Database, MeSH C551441

Interactions in context:
- perampanel inhibits the reaction [Kainic Acid results in increased expression of and affects the localization of HMGB1 protein] (PMID 36669621)
- perampanel inhibits the reaction [Kainic Acid results in increased expression of IL1B protein] (PMID 36669621)
- perampanel inhibits the reaction [Kainic Acid results in increased expression of TLR4 protein] (PMID 36669621)

Effects on cell and tissue processes:
- alpha-naphthoflavone inhibits the reaction [perampanel results in decreased cellular metabolic process], in Hepatocytes, Cells, Cultured (PMID 35200000)
- perampanel results in decreased cellular metabolic process, in Hepatocytes, Cells, Cultured (PMID 35200000)
- perampanel inhibits the reaction [Kainic Acid affects inhibitory postsynaptic potential], in Thalamic Nuclei (PMID 36669621)
- perampanel inhibits the reaction [[Kainic Acid affects spontaneous synaptic transmission] which affects inhibitory postsynaptic potential], in Thalamic Nuclei (PMID 36669621)
- perampanel inhibits the reaction [Kainic Acid affects spontaneous synaptic transmission], in Thalamic Nuclei (PMID 36669621)
